tbx4 (ZFIN:ZDB-GENE-991124-5)
GO-CAM causal activity model. Organism: Danio rerio.

Annotated activities:
- tbx4 acts causally upstream of or within embryonic pelvic fin morphogenesis [PMID 26892237]
- tbx4 acts causally upstream of or within pelvic fin development [PMID 21344479]
- tbx4 acts causally upstream of or within embryonic hindlimb morphogenesis [PMID 26892237]